Type: synthetic organic

Targets:
- KCa2.2 [Kcnn2] (gating inhibitor, antagonist; pIC50 7.7; mouse; PMID 25468883)
- KCa2.3 [KCNN3] (gating inhibitor, antagonist; pIC50 7.7; human; PMID 25468883)

Ligand: RA-2